protein S-nitrosylation and denitrosylation

Organisms with evidence: Homo sapiens, Saccharomyces cerevisiae
Source: MetaCyc

Reactions in order:
1. a [protein]-L-cysteine + nitric oxide + oxygen => a [protein] 3-nitrosothio-L-alanine + superoxide + H+ (RXN-17880)
   no enzyme is linked to this step in the database
2. a [protein] 3-nitrosothio-L-alanine + glutathione <=> a [protein]-L-cysteine + S-nitrosoglutathione (RXN-17887; spontaneous)
3. S-nitrosoglutathione + NADH + H+ => S-(hydroxysulfenamide)glutathione + NAD+ (EC 1.1.1.284; RXN-17884)
   enzyme: S-nitrosoglutathione reductase [Homo sapiens], encoded by ADH5 (P11766)
   enzyme: S-nitrosoglutathione dehydrogenase [Saccharomyces cerevisiae], encoded by SFA1 (YDL168W)
4. S-(hydroxysulfenamide)glutathione + glutathione => glutathione disulfide + hydroxylamine (RXN-17886; spontaneous)
5. 2 H+ + hydroxylamine + NADH => ammonium + H2O + NAD+ (EC 1.7.1.10; HYDROXYLAMINE-REDUCTASE-NADH-RXN)
   no enzyme is linked to this step in the database

Genes (2): ADH5, SFA1

Identifier: PWY-7798
Pathway class: Protein Modification
Expected taxonomic range: Eukaryota; Bacteria; Archaea
